Relations of Homo sapiens TCF7 in INOH, through Pathway Commons
The pairs below are inferred automatically from reactions and complexes. Any citations are for those, not for the pair itself. Where INOH names a whole class, such as kinases, every member is listed, tested or not.

TCF7 has its state changed by SFN [PMID 15066285, 15473860]; YWHAB [PMID 15066285, 15473860]; YWHAE [PMID 15066285, 15473860]; YWHAG [PMID 15066285, 15473860]; YWHAH [PMID 15066285, 15473860]; YWHAQ [PMID 15066285, 15473860]; YWHAZ [PMID 15066285, 15473860].
TCF7 has its transport controlled by SFN [PMID 15066285, 15473860]; YWHAB [PMID 15066285, 15473860]; YWHAE [PMID 15066285, 15473860]; YWHAG [PMID 15066285, 15473860]; YWHAH [PMID 15066285, 15473860]; YWHAQ [PMID 15066285, 15473860]; YWHAZ [PMID 15066285, 15473860].